Saponin biosynthetic pathway in P. notoginseng and expression profiles of key enzyme genes.The genes in the green box are the UGT genes identified in this study
The chromosome-level reference genome assembly for Panax notoginseng and insights into ginsenoside biosynthesis. Zhouqian Jiang, et al. Plant Commun. 2021 Jan 11;2(1):100113. PMC7816079, F5

Overview of the saponin biosynthetic pathway in P. notoginseng and expression profiles of key enzyme genes.The genes in the green box are the UGT genes identified in this study.

Possible Homo sapiens genes, matched automatically to the figure's text: MVK, MVD, KLHL27, SST, GGPS1, DST
